Relations of Homo sapiens ATP8B1 in Comparative Toxicogenomics Database, through Pathway Commons
This database curates links between chemicals and genes. Its gene-to-gene pairs are inferred by rule, often only because both genes are linked to the same chemical, so the cited papers may not show a direct effect.

ATP8B1 has its expression controlled by NOG [PMID 27188386]; PIK3CA [PMID 20453058]; TGFB1 [PMID 30165855].
ATP8B1 is affected by (-)-epigallocatechin 3-gallate [PMID 22079256]; 1-nitropyrene [PMID 19041380]; 17beta-estradiol [PMID 19167446, 20660070, 22574217, 30165855, 31614463, 32622090]; N-methyl-4-phenylpyridinium [PMID 24810058]; Resveratrol [PMID 23557933]; S-(1,2-dichlorovinyl)-L-cysteine [PMID 35811015]; Vitamin E [PMID 19244175]; aflatoxin B1 [PMID 20106945]; all-trans-retinoic acid [PMID 21934132]; atazanavir sulfate [PMID 33819548]; belinostat [PMID 26272509, 27188386]; benzo[a]pyrene [PMID 20106945, 21632981, 27901495]; benzo[a]pyrene diol epoxide I [PMID 20018196]; bisphenol A [PMID 29275510, 30816183, 31601247, 32528016, 33243503]; calcitriol [PMID 16002434]; chenodeoxycholic acid [PMID 33819548]; cobalt dichloride [PMID 19320972]; coumestrol [PMID 19167446]; crocidolite asbestos [PMID 18687144]; cyclosporin A [PMID 20106945, 33819548]; deoxycholic acid [PMID 33819548]; disodium selenite [PMID 18175754]; dorsomorphin [PMID 27188386]; doxorubicin [PMID 29803840]; enilconazole [PMID 32201337].
ATP8B1 is affected by entinostat [PMID 26272509, 27188386]; formaldehyde [PMID 23649840]; gadodiamide [PMID 20959327]; glycochenodeoxycholic acid [PMID 33819548]; glycocholic acid [PMID 33819548]; glycodeoxycholic acid [PMID 33819548]; heptachlor [PMID 34516295]; indometacin [PMID 16984733]; lead(0) [PMID 19921347]; lipopolysaccharide [PMID 35811015]; mercury dibromide [PMID 26272509, 27188386]; methylmercury chloride [PMID 28001369]; naphthoquinone [PMID 23811387]; p-chloromercuribenzoic acid [PMID 26272509, 27188386]; panobinostat [PMID 26272509, 27188386]; paracetamol [PMID 21420995, 33819548]; phenylmercury acetate [PMID 26272509, 27188386]; potassium chromate [PMID 22079256]; progesterone [PMID 20660070, 20864642]; quercetin [PMID 21632981]; tartrazine [PMID 33819548]; testosterone enanthate [PMID 17440010]; triadimefon [PMID 26705709]; trichostatin A [PMID 24935251, 26272509, 26705709, 27188386]; valproic acid [PMID 23179753, 24383497, 24935251, 25979313, 26272509, 27188386].
ATP8B1 is affected by vorinostat [PMID 27188386]; zidovudine [PMID 16894629].